CDK3 (Homo sapiens): relations recorded in PhosphoSitePlus

CDK3 controls phosphorylation of ATF1 [PMID 8887554, 9687510, 11335727, 12414794, 12660819, 16945922 and 10 more]; CABLES1 [PMID 11733001, 18691976, 19369195, 22617229, 24782546, 27251275]; ESR1 [PMID 7476978, 7491495, 8308015, 9528769, 10428798, 10949034 and 83 more]; JUN [PMID 1496019, 1922387, 7737130, 7744008, 8072547, 8137421 and 143 more]; LIN9 [PMID 18669648, 19413330, 21498570, 22617229, 23186163, 23911959 and 4 more]; MECOM [PMID 21712546, 22617229, 23186163, 23312004, 23911959, 24719451 and 3 more]; NFATC4 [PMID 21712546, 27893713]; NOTCH1 [PMID 25344755, 27335110, 27806347, 31605148]; RB1 [PMID 1756735, 8626527, 9315635, 10969768, 11306463, 11439341 and 106 more]; TFCP2 [PMID 19237534, 20682773].